MNXR102275: Cytochrome P450 2C8

Reaction: 6-hydroxypaclitaxel (MNXM11843) + NADP(+) (MNXM5) + H2O (WATER) = paclitaxel (MNXM162590) + H(+) (MNXM1) + O2 (MNXM735438) + NADPH (MNXM738702)
Mass and charge balanced.
Compounds:
- 6-hydroxypaclitaxel (MNXM11843; chebi:63859), C47H51NO15, charge 0, SMILES CC(=O)O[C@H]1C(=O)[C@@]2(C)[C@H]([C@H](OC(=O)C3=CC=CC=C3)[C@]3(O)C[C@H](OC(=O)[C@H](O)[C@@H](NC(=O)C4=CC=CC=C4)C4=CC=CC=C4)C(C)=C1C3(C)C)[C@]1(OC(C)=O)CO[C@@H]1[C@@H](O)[C@@H]2O
- NADP(+) (MNXM5; chebi:58349), C21H25N7O17P3, charge -3, SMILES NC(=O)C1=CC=C[N+]([C@@H]2O[C@H](COP(=O)([O-])OP(=O)([O-])OC[C@H]3O[C@@H](N4C=NC5=C4N=CN=C5N)[C@H](OP(=O)([O-])[O-])[C@@H]3O)[C@@H](O)[C@H]2O)=C1
- H2O (WATER; mnx:WATER), H2O, charge 0, SMILES [H]O[H]
- paclitaxel (MNXM162590; chebi:45863), C47H51NO14, charge 0, SMILES CC(=O)O[C@H]1C(=O)[C@@]2(C)[C@H]([C@H](OC(=O)C3=CC=CC=C3)[C@]3(O)C[C@H](OC(=O)[C@H](O)[C@@H](NC(=O)C4=CC=CC=C4)C4=CC=CC=C4)C(C)=C1C3(C)C)[C@]1(OC(C)=O)CO[C@@H]1C[C@@H]2O
- H(+) (MNXM1; mnx:PROTON), H, charge 1, SMILES [H+]
- O2 (MNXM735438; chebi:15379), O2, charge 0, SMILES O=O
- NADPH (MNXM738702; chebi:57783), C21H26N7O17P3, charge -4, SMILES NC(=O)C1=CN([C@@H]2O[C@H](COP(=O)([O-])OP(=O)([O-])OC[C@H]3O[C@@H](N4C=NC5=C4N=CN=C5N)[C@H](OP(=O)([O-])[O-])[C@@H]3O)[C@@H](O)[C@H]2O)C=CC1
EC numbers: 1.14.14.1 (unspecific monooxygenase)

The same reaction in each source database:
- BiGG P4502C8 (Cytochrome P450 2C8): H2O H2O + Nicotinamide adenine dinucleotide phosphate + Hydroxylated taxol = H+ + Nicotinamide adenine dinucleotide phosphate - reduced + O2 O2 + Paclitaxel
- SABIO-RK 14410: NADPH + O2 + Paclitaxel = H2O + NADP+ + 6-alpha-Hydroxypaclitaxel
